Organism: Escherichia coli K-12 MG1655
Location: Cell inner membrane; Multi-pass membrane protein
General function: Involved in cation transmembrane transporter activity
Specific function: Involved in zinc efflux across the cytoplasmic membrane, thus reducing zinc accumulation in the cytoplasm and rendering bacteria more resistant to zinc. It may contribute to zinc homeostasis at low concentrations of zinc

## Gene Ontology
Component: cell part; membrane
Function: cation transmembrane transporter activity; ion transmembrane transporter activity; substrate-specific transmembrane transporter activity; transmembrane transporter activity; transporter activity
Process: cation transport; establishment of localization; ion transport; transmembrane transport; transport

## References
PMID 11258796, PMID 11206551

Protein: Zinc transporter zitB (zitB, Z0922, UniProt Q8X400)